# Sotorasib (JAN/USAN)
KEGG drug D12055
Also called: Lumakras (TN)

Properties
- Formula: C30H30F2N6O3
- Exact mass: 560.2347
- Mol weight: 560.59

Efficacy
- Antineoplastic

Diseases
- Non-small cell lung cancer (KRAS G12C mutated)

Targets
- KRAS* [HSA_VAR:3845v1]

Pathways of the targets
- Ras signaling pathway (hsa04014)
- PI3K-Akt signaling pathway (hsa04151)
- Pathways in cancer (hsa05200)
- Non-small cell lung cancer (hsa05223)

Networks
- Non-small cell lung cancer (nt06266)

Metabolism
- Enzyme: CYP3A

Class
- Metabolizing enzyme substrate
- DG01633  CYP3A/CYP3A4 substrate

Classification
- Anatomical Therapeutic Chemical (ATC) classification > L ANTINEOPLASTIC AND IMMUNOMODULATING AGENTS > L01 ANTINEOPLASTIC AGENTS > L01X OTHER ANTINEOPLASTIC AGENTS > L01XX Other antineoplastic agents > L01XX73 Sotorasib
- USP drug classification > Antineoplastics > Molecular Target Inhibitors > KRAS Inhibitors > Sotorasib
- Therapeutic category of drugs in Japan > 4  Agents affecting cellular function > 42  Antineoplastics > 429  Miscellaneous > 4291  Other Antitumors
- Drug groups > Metabolizing enzyme substrate > DG01633  CYP3A/CYP3A4 substrate
- Target-based classification of drugs > Not elsewhere classified > Environmental information processing > G protein > KRAS* [HSA_VAR:3845v1]
- New drug approvals in the USA [br08319.html] > New molecular entities and new therapeutic biological products
- New drug approvals in Japan [br08318.html] > Drugs with new active ingredients
- New drug approvals in the USA, Europe and Japan [br08328.html] > Approval dates by FDA, EMA and PMDA
- Drug metabolizing enzymes and transporters [br08309.html] > Drug metabolizing enzymes
- Pharmacogenomic biomarkers [br08341.html] > Somatic variations in targeted cancer therapies

Comment
- Therapeutic category: 4291
- ATC code: L01XX73
- Product: D12055<JP/US>

Cross-references
- CAS: 2296729-00-3
- PubChem: 497620468
